# Hibch, 3-hydroxyisobutyryl-CoA hydrolase (Macaca mulatta)

Lipid-related gene in the LIPID MAPS Proteome Database (LMP013206). Gene ID 301384. UniProt Q5XIE6.

Alternate names: 3-hydroxyisobutyryl-CoA hydrolase, mitochondrial; HIBYL-CoA-H; HIB-CoA hydrolase; 3-hydroxyisobutyryl-Coenzyme A hydrolase;
Map Location: 9q22
EC Number: 3.1.2.4
KEGG pathways: Carbon metabolism; Malonate semialdehyde pathway, propanoyl-CoA => Acetyl-CoA; Metabolic pathways; Propanoate metabolism; Valine, leucine and isoleucine degradation; beta-Alanine metabolism
BioCyc pathways: valine degradation I
Reactome pathways: Branched-chain amino acid catabolism; Metabolism; Metabolism of amino acids and derivatives
GO function: 3-hydroxyisobutyryl-CoA hydrolase activity (IEA)
GO process: valine catabolic process (IEA)
GO component: extracellular vesicular exosome (IEA); mitochondrion (IEA)
Domains: ClpP/crotonase-like domain; Crontonase, C-terminal